Organism: Dictyostelium discoideum
Source: Gene Ontology annotations (dictyBase)

Regulated targets (1):
- rapA (P18613), Ras GTPase: target of GTPase activator activity, direct assay, PMID 19284976

Protein: DDB_G0271806
Regulator gene: RapGAP/RanGAP domain-containing protein
